Operon: avtA
Organism: Escherichia coli K-12 MG1655
Source: RegulonDB 14.5
Location: 3739705-3740958, forward strand
Promoter sequences: the transcription start is the capital letter

Genes in order:
1. avtA (b3572): valine—pyruvate aminotransferase

Transcription units:
- avtA, from promoter avtAp, start -31 from avtA, sequence accgctcactcttcaacagaccgatttgcaccccagcaaatgtagcgttattgttaccttCcttgctacagagttcgacag; repressed by Lrp-L-leucine. Weak evidence, PMID 20729367.
